3-(5-oxoisoxazolin-2-yl)-L-alanine (cpd34363) in ModelSEED biochemistry

formula C6H8N2O4, charge 0, mass 172.14; SMILES [NH3+][C@@H](Cn1ccc(=O)o1)C(=O)[O-]; InChIKey BDHFFHBFJUZSBF-BYPYZUCNSA-N

Synonyms: (2S)-2-azaniumyl-3-(5-oxo-1,2-oxazol-2(5H)-yl)propanoate; BIA; beta-(isoxazolin-5-on-2-yl)-L-alanine

MetaCyc CPD-16449; ChEBI 76855

Formed in:
- O-Acetyl-L-serine + isoxazolin-5-one => Acetate + H+ + 3-(5-oxoisoxazolin-2-yl)-L-alanine (rxn43560, EC 2.5.1.118)
- L-2,3-Diaminopropionate => 3-(5-oxoisoxazolin-2-yl)-L-alanine (rxn59446)